Reaction: O3-acetyl-L-serine:hydrogen-sulfide 2-amino-2-carboxyethyltransferase
KEGG reaction R00897
Also called: O3-acetyl-L-serine acetate-lyase (adding hydrogen sulfide)

[Equation]
O-Acetyl-L-serine + Hydrogen sulfide <=> L-Cysteine + Acetate

[Compounds]
- Acetate (C00033, C2H4O2)
- L-Cysteine (C00097, C3H7NO2S)
- Hydrogen sulfide (C00283, H2S)
- O-Acetyl-L-serine (C00979, C5H9NO4)

[Substrate-product pairs]
- Acetate / O-Acetyl-L-serine (RC00020)
- L-Cysteine / Hydrogen sulfide (RC02814)
- L-Cysteine / O-Acetyl-L-serine (RC02821)

[Pathways]
- Cysteine and methionine metabolism (map00270)
- Sulfur metabolism (map00920)
- Metabolic pathways (map01100)
- Biosynthesis of secondary metabolites (map01110)
- Microbial metabolism in diverse environments (map01120)
- Carbon metabolism (map01200)
- Biosynthesis of amino acids (map01230)
- Sulfur cycle (map01320)

[Modules]
- Cysteine biosynthesis, serine => cysteine (M00021)

[Enzymes]
- 4.2.99.9 Transferred to (EC 2.5.1.47)
- O-phosphoserine sulfhydrylase (EC 2.5.1.65)

[Orthologs]
- cysteine synthase (cysK, K01738): budding yeast MCY1; Arabidopsis AT1G55880, OASB, CYSD1, OASA2, OASC, OASA1, CYSD2, DES1; E. coli cysK
- cysteine synthase / O-phosphoserine sulfhydrylase / cystathionine beta-synthase (cysO, K10150)
- L-3-cyanoalanine synthase/ cysteine synthase (ATCYSC1, K13034): Arabidopsis CYSC1
- O-acetylhomoserine/O-acetylserine sulfhydrylase (MET17, K17069): budding yeast MET17

[Cross-references]
- RHEA: 14832
